Reaction catalysed:
- dTDP-2-deoxy-beta-L-fucose + aclacinomycin T = aclacinomycin S + dTDP + H(+)
Rhea reactions: dTDP-2-deoxy-beta-L-fucose + aclacinomycin T = aclacinomycin S + dTDP + H(+) (RHEA:41568); dTDP-2-deoxy-beta-L-fucose + aclacinomycin S = 2-deoxy-alpha-L-fucosylaclacinomycin S + dTDP + H(+) (RHEA:41652)

Swiss-Prot proteins (1 in 1 organisms):
- Streptomyces galilaeus: aknK (Q9L555)

This is EC 2.4.1.327, aclacinomycin-T 2-deoxy-L-fucose transferase.
Class: Transferases (EC 2.-.-.-) > Glycosyltransferases (EC 2.4.-.-) > Hexosyltransferases (EC 2.4.1.-)
Comments:
- The enzyme, isolated from the bacterium Streptomyces galilaeus, is involved in the biosynthesis of other aclacinomycins.
- Also acts on idarubicin.
- It will slowly add a second 2-deoxy-L-fucose unit to aclacinomycin S in vitro.
